MetaCyc pathway: hypotaurine degradation

3 reactions in ModelSEED biochemistry, ordered through shared intermediates.

1. rxn42436 | unnamed reaction | Pyruvate + Hypotaurine <=> L-Alanine + 2-sulfinoacetaldehyde | EC 2.6.1.77; dG'0 -0.1 +/- 0.5 kcal/mol (eQuilibrator)
2. rxn44232 | unnamed reaction | H2O + 2-sulfinoacetaldehyde <=> Acetaldehyde + Sulfite
3. rxn00506 | Acetaldehyde:NAD+ oxidoreductase | H2O + NAD + Acetaldehyde => NADH + Acetate + 2 H+ | EC 1.2.1.3, 1.2.1.5; dG'0 -9.8 +/- 0.4 kcal/mol (eQuilibrator)

Classes: Nitrogen Compound Metabolism; Sulfur Compound Metabolism; Inorganic Nutrient Metabolism; Degradation/Utilization/Assimilation